Slco2b1, Hmox2, Urod mouse PMID:35714613
GO-CAM causal activity model. Organism: Mus musculus.

Steps, upstream to downstream:
1. activity of Slco2b1 [PMID 35714613]
   occurs in: brain [PMID 35714613]

2. activity of Slco2b1 [PMID 35714613]
   occurs in: microglial cell [PMID 35714613]

3. activity of Slco2b1 [PMID 35714613]
   occurs in: plasma membrane [PMID 35714613]

4. activity of Slco2b1 [PMID 35714613]
   is causally upstream of or within intracellular iron ion homeostasis [PMID 35714613]

5. activity of Slco2b1 [PMID 35714613]
   is causally upstream of or within cellular response to iron ion starvation [PMID 35714613]

6. activity of Slco2b1 [PMID 35714613]
   is causally upstream of or within step 7 (cell population proliferation) [PMID 35714613]

7. cell population proliferation
   part of: cellular response to iron ion starvation [PMID 35714613]

8. activity of Slco2b1 [PMID 35714613]
   is causally upstream of or within step 9 (heme import into cell) [PMID 35714613]

9. heme import into cell
   occurs in: microglial cell [PMID 35714613]

10. activity of Hmox2 [PMID 35714613]
   is causally upstream of or within cellular response to iron ion starvation [PMID 35714613]

11. activity of Urod [PMID 35714613]
   is causally upstream of or within cell population proliferation [PMID 35714613]

Gene products: Hmox2, Slco2b1, Urod